(S)-2-hydroxy-acid oxidase (EC 1.1.3.15): catalytic mechanism

Glycolate oxidase is a flavoenzyme, which contains a permanently bound FNN cofactor. It catalyses the oxidation of (S)-2-hydroxy-acid to 2-oxo acid. In green plants, glycolate oxidase is one of the key enzymes in photorespiration where it oxidizes glycolate to glyoxylate. Comparison of properties with the extensively studied L-lactate oxidase and the topography of the active site and the amino acids surrounding the prosthetic group FMN led to the proposal of a reaction mechanism.
Reference protein: Glycolate oxidase,  (P05414) of Spinacia oleracea (Spinach)
Reaction: (2S)-2-hydroxy monocarboxylic acid anion (CHEBI:58123) + dioxygen (CHEBI:15379) => hydrogen peroxide (CHEBI:16240) + 2-oxo monocarboxylic acid anion (CHEBI:35179)

Catalytic residues:
- Lys230 (Lys230 in PDB 1gox chain A, CATH 3.20.20.70): electrostatic stabiliser, enhance reactivity
- Ser106 (Ser106 in PDB 1gox chain A, CATH 3.20.20.70): electrostatic stabiliser
- Tyr129 (Tyr129 in PDB 1gox chain A, CATH 3.20.20.70): electrostatic stabiliser, modifies pKa
- Thr155 (Thr155 in PDB 1gox chain A, CATH 3.20.20.70): electrostatic stabiliser
- His254 (His254 in PDB 1gox chain A, CATH 3.20.20.70): proton shuttle (general acid/base)

Mechanism proposal 1 (rating 3 of 3): The reaction proceeds via a ping-pong mechanism and the reduction of FMN is found to be rate-limiting. In the first reductive step a proton is abstracted from the substance C2 carbon atom producing a carbanion. This carbanion can subsequently attach to a N5 atom of FMN, via formation of a covalent adduct, two electrons are then transferred to the isoalloxazine ring. The reduced FMN is reoxidised by oxygen to form hydrogen peroxide.
Step 1. 
References: (PMID:2644287); (PMID:8504801); (PMID:9144771); (PMID:25416784)
